RRAGC (Homo sapiens): relations recorded in PhosphoSitePlus

RRAGC has its phosphorylation controlled by MTOR [PMID 21983960, 22115753, 22496350, 22617229, 23312004, 24719451 and 4 more].